MNXR164524: catharanthine synthase

Reaction: catharanthine (MNXM738262) = dehydrosecodine (MNXM748352)
Mass and charge balanced.
Compounds:
- catharanthine (MNXM738262; chebi:142675), C21H25N2O2, charge 1, SMILES CCC1=C[C@@H]2C[NH+]3CCC4=C(NC5=CC=CC=C54)[C@@](C(=O)OC)(C2)[C@@H]13
- dehydrosecodine (MNXM748352; chebi:146237), C21H25N2O2, charge 1, SMILES C=C(C(=O)OC)C1=C(CC[NH+]2C=C(CC)C=CC2)C2=C(C=CC=C2)N1
EC numbers: 5.5.1.37 (catharanthine synthase)

The same reaction in each source database:
- MetaCyc RXN-19975: dehydrosecodine => catharanthine
- Rhea 81311: dehydrosecodine = catharanthine
